Beta oxidation of hexanoyl-CoA to butanoyl-CoA

Organism: Homo sapiens
Source: Reactome R-HSA-77350; GO: fatty acid beta-oxidation (GO:0006635)

The sixth pass through the beta-oxidation spiral picks up where the last left off with the saturated fatty acid hexanoyl-CoA and produces butanoyl-CoA. Four enzymatic steps are required starting with SCAD CoA dehydrogenase (Short Chain) activity, followed by the enoyl-CoA hydratase activity of crotonase, the 3-hydroxyacyl-CoA dehydrogenase activity of the short chain 3-hydroxyacyl-CoA dehydrogenase (SCHAD), and completed by the ketoacyl-CoA thiolase activity, present in the mitochondrial membrane associated trifunctional protein.

Parent pathway: mitochondrial fatty acid beta-oxidation of saturated fatty acids

Steps in order:

(1) Hexanoyl-CoA+FAD => trans-Hex-2-enoyl-CoA+FADH2
HX-CoA + FAD + H+ => trans-Hex-2-enoyl-CoA + FADH2
Takes place in: mitochondrial matrix
Catalyst: ACADS tetramer, acyl-CoA dehydrogenase activity (EC 1.3.99.3)
ACADS in the mitochondrial matrix dehydrogenates hexanoyl-CoA to form trans-hex-2-enoyl-CoA. (Krane & Beinert 1956; Finocchiaro et al. 1987).
Where:
  HX-CoA = hexanoyl-CoA(4-)
  ACADS tetramer = complex of 4 ACADS
Evidence (PubMed): 3597357, 13295225
Follows, from another pathway: 3-oxooctanoyl-CoA + CoA => hexanoyl-CoA + acetyl-CoA (in Beta oxidation of octanoyl-CoA to hexanoyl-CoA)
Followed by: step 2
Leads on, in another pathway, to: Reducing equivalents from beta-oxidation of fatty acids transfer to ETF (in Respiratory electron transport)

(2) trans-Hex-2-enoyl-CoA+H2O<=>(S)-Hydroxyhexanoyl-CoA
H2O + trans-Hex-2-enoyl-CoA => (S)-Hydroxyhexanoyl-CoA
Takes place in: mitochondrial matrix
Catalyst: ECHS1 hexamer, enoyl-CoA hydratase activity (active unit: ECHS1) (EC 4.2.1.17)
ECHS1 in the mitochondrial matrix hydrates trans-hex-2-enoyl-CoA to form (S)-3-hydroxyhexanoyl-CoA (Stern & Del Campillo 1956).
Where:
  (S)-Hydroxyhexanoyl-CoA = (S)-3-hydroxyhexanoyl-CoA(4-)
  ECHS1 hexamer = complex of 6 ECHS1
Evidence (PubMed): 13295248
Followed by: step 3

(3) (S)-Hydroxyhexanoyl-CoA+NAD => 3-Oxohexanoyl-CoA+NADH+H
(S)-Hydroxyhexanoyl-CoA + NAD => 3-Oxohexanoyl-CoA + NADH + H+
Takes place in: mitochondrial matrix
Catalyst: HADH dimer, (3S)-3-hydroxyacyl-CoA dehydrogenase (NAD+) activity (EC 1.1.1.35)
HADH in the mitochondrial matrix dehydrogenates (S)-3-hydroxyhexanoyl-CoA to form 3-oxohexanoyl-CoA (Vredendaal et al. 1996).
Where:
  HADH dimer = complex of 2 HADH
Evidence (PubMed): 8687463
Followed by: step 4
Leads on, in another pathway, to: NADH enters the respiratory chain at Complex I (in Respiratory electron transport)

(4) 3-oxohexanoyl-CoA + CoA => butanoyl-CoA + acetyl-CoA
3-Oxohexanoyl-CoA + CoA => Ac-CoA + BT-CoA
Takes place in: mitochondrial matrix
Catalyst: Trifunctional Protein, acetyl-CoA C-acyltransferase activity (EC 2.3.1.16)
Trifunctional protein in the mitochondrial matrix converts 3-oxohexanoyl-CoA to butanoyl-CoA plus acetyl-CoA (Carpenter et al. 1992).
Where:
  CoA = coenzyme A(4-)
  Ac-CoA = acetyl-CoA(4-)
  BT-CoA = butyryl-CoA(4-)
  Trifunctional Protein = complex of 2 HADHA, 2 HADHB
Evidence (PubMed): 1550553
Leads on, in another pathway, to: Butanoyl-CoA+FAD => Crotonoyl-CoA+FADH2 (in Beta oxidation of butanoyl-CoA to acetyl-CoA)

Members (5): ACADS, ECHS1, HADH, HADHA, HADHB